FET4 (SGD:S000004938)
Organism: Saccharomyces cerevisiae S288C
Type: Gene Ontology causal activity model

Annotated activities:
- FET4 has copper ion transmembrane transporter activity [mutant phenotype: PMID 11023834]
- FET4 has iron ion transmembrane transporter activity [mutant phenotype: PMID 7929320]
- FET4 acts in copper ion import [mutant phenotype: PMID 11023834]
- FET4 acts in zinc ion transport [genetic interaction: PMID 12095998]
- FET4 acts in copper ion transport [mutant phenotype: PMID 11523804]
- FET4 acts in iron ion transmembrane transport [mutant phenotype: PMID 7929320]
- FET4 has zinc ion binding [automatically integrated combinatorial: PMID 30358795]
Other statements:
- FET4 (located in cell periphery) [high throughput direct assay: PMID 26928762]
- FET4 (located in fungal-type vacuole) [high throughput direct assay: PMID 26928762]
- FET4 (located in plasma membrane) [direct assay: PMID 9115232]